Regulation of PTEN localization

Organism: Homo sapiens
Source: Reactome R-HSA-8948747

When monoubiquitinated by E3 ubiquitin ligases XIAP and NEDD4, PTEN translocates from the cytosol to the nucleus (Trotman et al. 2007, Van Themsche et al. 2009). USP7 (HAUSP)-mediated deubiquitination of monoubiquitinated nuclear PTEN promotes relocalization of PTEN to the cytosol (Song et al. 2008).
PMID: 19473982, 18716620, 17218261

Part of: PTEN Regulation

Steps in order:

(1) PTEN undergoes monoubiquitination
Inputs: PTEN + ubiquitin
Outputs: MonoUb-K13,K289-PTEN
Compartment: cytosol
Catalyst: XIAP,NEDD4, ubiquitin protein ligase activity (EC 2.3.2.-)
When present at low levels in the cell, the E3 ubiquitin ligase XIAP monoubiquitinates PTEN (Van Themsche et al. 2009). NEDD4 (NEDD4-1) can also monoubiquitinate PTEN (Trotman et al. 2007). Monoubiquitination of PTEN on at least lysine residues K13 and K289 causes translocation of PTEN from the cytosol to the nucleus (Trotman et al. 2007, Van Themsche et al. 2009).
Where:
  ubiquitin = any of RPS27A(1-76), UBA52(1-76), UBB(1-76), UBB(77-152), UBB(153-228), UBC(1-76), UBC(77-152), UBC(153-228), UBC(229-304), UBC(305-380), UBC(381-456), UBC(457-532), UBC(533-608), UBC(609-684)
  MonoUb-K13,K289-PTEN: with ubiquitinylated lysine at 13, ubiquitinylated lysine at 289
  XIAP,NEDD4 = any of XIAP, NEDD4
PMID: 19473982, 17218261
Followed by: step 2

(2) Monoubiquitinated PTEN translocates to the nucleus
Inputs: MonoUb-K13,K289-PTEN [cytosol]
Outputs: MonoUb-K13,K289-PTEN [nucleoplasm]
Monoubiquitinated PTEN translocates to the nucleus. Lysine residues K13 and K289 of PTEN are important monoubiquitination targets and their mutation abrogates PTEN nuclear localization (Trotman et al. 2007).
PMID: 17218261
Followed by: step 3

(3) USP7 deubiquitinates monoubiquitinated PTEN
Inputs: MonoUb-K13,K289-PTEN + H2O
Outputs: PTEN + 2 Ubiquitin
Compartment: nucleoplasm
Catalyst: USP7, cysteine-type deubiquitinase activity (EC 3.4.19.12)
Inhibited by: PML
USP7 (HAUSP) deubiquitinates monoubiquitinated nuclear PTEN, thus promoting relocalization of PTEN to the cytosol. USP7-mediated deubiquitination of PTEN is negatively regulated by PML in the presence of DAXX, but the exact mechanism has not been elucidated (Song et al. 2008).
Where:
  Ubiquitin = any of RPS27A(1-76), UBA52(1-76), UBB(1-76), UBB(77-152), UBB(153-228), UBC(1-76), UBC(77-152), UBC(153-228), UBC(229-304), UBC(305-380), UBC(381-456), UBC(457-532), UBC(533-608), UBC(609-684)
PMID: 18716620
Followed by: step 4

(4) Deubiquitinated PTEN translocates to the cytosol
Inputs: PTEN [nucleoplasm]
Outputs: PTEN [cytosol]
After nuclear monoubiquitinated PTEN gets deubiquitinated by USP7 (HAUSP), it translocates to the cytosol (Song et al. 2008).
PMID: 18716620

Members (9): NEDD4, PML, PTEN, RPS27A, UBA52, UBB, UBC, USP7, XIAP